Pentose phosphate pathway in Dickeya dadantii (strain 3937) (Erwinia chrysanthemi (strain 3937))

Class: Carbohydrate degradation

Sub-pathway: D-ribulose 5-phosphate from D-glucose 6-phosphate (oxidative stage)
Step 1 of 3: Glucose-6-phosphate 1-dehydrogenase, gene zwf (Dda3937_03574), UniProt P37986, EC 1.1.1.49
  D-glucose 6-phosphate + NADP(+) = 6-phospho-D-glucono-1,5-lactone + NADPH + H(+) [RHEA:15841]
  Function: Catalyzes the oxidation of glucose 6-phosphate to 6-phosphogluconolactone.
  Evidence for the pathway: by sequence model
